Inhibition of Sulfotransferase E1 (SULT1E1) leads to Estradiol availability, increased
Key event relationship 3390, AOP-Wiki
Upstream event: Inhibition of Sulfotransferase E1 (SULT1E1)
Downstream event: Estradiol availability, increased

Taxa (evidence): Vertebrates, Invertebrates
Life stages: All life stages
Sex: Unspecific

Part of:
- SULT1E1 inhibition leading to uterine adenocarcinoma via increased estrogen availability at target organ level (AOP 504)

Evidence collection:
The development of the KER is based on structured literature review of records. Description for KER is based on reviews and books on the topic. The method used are described in Annex A.1.

Biological plausibility:
The biological plausibility of the current KERs is related to the physiological role of SULT1E1 in estrogen metabolism.
Estrogen sulfotransferase (EST) is a cytosolic sulfotransferase that transfers a sulfuryl group from the ubiquitous sulphate donor 3´-phosphoadenosine 5´-phosphosulfate (PAPS) to the 3-hydroxyl on 17β-oestradiol (E2). Sulfation of E2 by SULT1E1 represent one of the pathways for the inactivation of this hormone. The sulfonation of E2 makes the compound more soluble for renal excretion as well as for the creation of inactive stores of sulphated E2 that can be de-sulphated by steroid sulfatases. Both the estrogen receptor (ER) and SULT1E1 have affinities for E2 in the nanomolar range (Km approximately 5nM Falany et al 1998), thus suggesting that SULT1E1 may play an important role in the regulation of estrogenic effects by controlling the levels of E2 (Shevtsov et al., 2003).
SULT1E1 readily sulphates E2 at concentrations at which it binds to the ER suggesting that it has a significant physiological role in modulating the response of ER-positive tissues to estrogenic stimulation. High levels of SULT1E1 activity in a tissue would render the tissue less responsive to estrogenic stimulation because the sulfated estrogens are not able to bind to the estrogen receptor and/or initiate a cellular response (Falany et al., 1998).
The inhibition of SULT1E1 has consequently the potential to increase the bioavailability of E2, thereby causing an estrogenic effect (e.g., changes in metabolism of estrogens resulting in higher oestradiol levels that interact with ER receptors in target tissues (Wang and James, 2006).
Only in the last decades increase knowledge of the intracrine (or local) regulation of estrogen and other steroid synthesis and degradation has been expanded. From a physiological point of view, it has been found that estrogen responsive tissues and organs are not passive receivers of the pool of steroids present in the blood, but they can actively modify the intra-tissue steroid concentrations. This allows fine-tuning the exposure of responsive tissues and organs to estrogens and other steroids in order to best respond to the physiological needs of each specific organ (Konings et al., 2018).
At first Brooks et al., in 1978 investigated the uterine metabolism of E2 throughout the porcine oestrous cycle underlined a fluctuation of the estrogen sulphate in the different phase of the cycle (Fig. 9).
Figure 9. Pattern of uterine estrogen sulfation and oxidation throughout the days of the porcine estrous cycle. Each incubation lasted 2 h and contained 400 mg gilt uterine minces, [6.73H] - 17β- estradiol {2.5 - 6.6 x 10-9 M} and Na235 SO4 (0.8-1.5 x 10-4 M). (*) Percentage sulfation of total 3H-labeled estrogens in the incubate; (O) percentage estrone sulfate; and (Δ) percentage estrone. An indication of the reproducibility of the results is given by the repeat experiments carried out on d 4, 13, and 14 uteri (adapted from Brooks et al., 1978)
Few years later, the ability of SULT1E1 to mediate local estrogen concentration has been also demonstrated in mice by gene disruption studies (Qian et al., 2001; Tong et al., 2005) and also in human proliferative and secretory endometrium obtained from pre-menopausal women (Falany et al., 1998).
Deviations in such intracrine control can lead to unbalanced steroid hormone exposure and disturbances. SULT1E1 is suggested to play an important role in protecting peripheral tissues from extreme estrogenic effects. Inhibition of SULT1E1 activity by Endocrine Disruptive Chemicals (EDCs) or lower SULT1E1 expression levels may lead to a higher in situ availability of biologically active estrogens, which can result in a higher cell proliferation or estrogen stimulated DNA synthesis (Reinen and Vermeulen 2015). In fact, the expression of SULT1E1 was significantly downregulated (p = 0.0392) in cancer tissue from premenopausal women, with significantly lower levels seen in cancer and adjacent control tissue from postmenopausal women as compared to premenopausal women (Sinhrein et al., 2017).
Utsunomya et al., 2004 and more recently Cornel et al., 2019, investigated the role of intratumorally metabolism and synthesis of estrogen. In line with the results from other experiments (Chetrite et al., 2000, Pasqualini and Chetrite, 1999; Dao et al., 1974; Pasqualini et al., 1986), the studies demonstrated that increased steroid sulfatase and decreased estrogen sulfotransferase expression in human endometrial carcinomas may result in increased availability of biologically active estrogens in situ and may be related to estrogen-dependent biological features of carcinoma.

Empirical evidence:
Empirical evidence may be extrapolated from different studies investigating the MoA of specific stressors. In the context of the current AOP, evidence have been collected for two stressors known to inhibit the SULT1E1: an environmental contaminant belonging to PHAH (TBBPA) and a consumer product Triclosan.
No direct evidence evaluating in the same experiment inhibition of SULT1E1 and increase of estrogen bioavailability in estrogen responsive tissues is currently available.
TBBPA (see Table 2)
In vitro
The potential of TBBPA to interfere with estrogen metabolism by competing with the same enzyme systems involved in the conjugation of estrogens has been investigated by different authors to support the hypothesis that TBBPA exerts estrogenic activity by trough this mechanism. In recombinant human systems, TBBPA inhibits SULT1E1 with an IC50 in the range of 12-33 nM (Kester et al., 2002; Hamers et al., 2006). In both the experiments the IC50 is near the Km of 5 nM for E2, suggesting a high affinity of TBBPA for the SULT1E1.
Crystallography studies (Gosavi et al., 2013) showed that hydroxyl moiety, bromine atoms and non-planar structure of TBBPA contribute to stable binding of TBBPA to SULT1E1. Gosavi and colleagues demonstrated that TBBPA is able to mimic oestradiol binding to the active site of the enzyme.
In vitro
- Kester et al., 2002. Observed a marked inhibition of SULT1E1 by various PHAH-OHs, in particular by compounds with two adjacent halogen substituents around the hydroxyl group that were effective at (sub)nanomolar concentrations. Depending on the structure, the inhibition is primarily competitive or non-competitive. TBBPA was one of the compounds tested in the study.
- Hamers et al., 2006. Investigate the In Vitro Profiling of the Endocrine-Disrupting Potency of Brominated Flame Retardants. The author found that TBBPA is a potent inhibitor of SULT1E1 and therefore that the ED potency of such BFR is not directly linked to estrogen receptor (in)activation.
In vivo
- Borghoff et al., 2016, investigated the ratio of TBBPA-S/TBBPA GA in liver, plasma and uterus. The ratio is decrease in uterus indicating, according to the author a potential saturating/limitating effect of SULT on oestradiol sulfation.
- Sanders et al., 2016. Observed a change in genes indicated to be target of estrogen stimulation. However, is not clear if TBPPA act directly on these genes or whether the effect is mediated by E2 increase bioavailability.
Others (indicative of a potential link between KE up and KE down)
Indirect correlation may be extrapolated from different studies investigating the toxicological profile of TBBPA and/or its mode of action in the induction of uterine adenocarcinoma in rats, that in humans is usually associated to high estrogen concentrations (ECHA, 2006). In its review, Wikoff and co-workers observed that serum glutamate is inversely associated to increase of circulating levels of estrogen; this is also in line with the neuroprotective effect of estrogens against various neurodegenerative conditions. The EU risk assessment report on TBBPA (ECB, 2006), reported an increase of 17% in serum glutamic pyruvic transaminases at the high – dose (100 mg/kg day) in female Sprague Dawley rats administered dietary TBBPA for 90-day (Table 2).
Table 2. Empirical evidence table assembled for KER1, TBBPA
Species, life-stage, sex tested | Stressor(s) | Upstream Effect: SULT1E1 inhibition (Y/N) | Downstream Effect: increased E2 availability in uterus (Y/N) | Effect on SULT1E1 inhibition (descriptive) | Effect on increased E2 availability in uterus (descriptive) | Citation
In vitro
In vitro, enzymatic activity assay: 1) Recombinant human SULT1E1 (expressed in S. typhimurium) 2) Native human SULT1E1 (liver cytosol from human surgical resection of tumours) | TBBPA | Y | Not investigated | Inhibition of SULT1E1 by PHAH-OH, in particular by compound with two halogenated substituents around the hydroxyl group. IC 50 0.012 µM – 0.033 µM after 30 minutes of in vitro exposure | - | Kester et al., 2002
Recombinant human SULT (expressed in V79-1E1 Chinese Hamster cell line) enzymatic activity assay | TBBPA | Y | Not investigated | TBBPA is the most potent inhibitor of SULT1E1 among the BFRs tested. IC50 of 0.016 ± 0.007 µM after 30 minutes of in vitro exposure | - | Hamers et al., 2006
In vivo
Wistar Han rats (circa 9 weeks old). | TBBPA | Y | Not investigated | Decrease TBBPA-S/TBBPA-GA ratio in uterus. 50 mg/kg per day, 28-days of exposure. Equal to a concentration of free TBBPA of 1478nM | - | Borghoff et al., 2016
Wistar Han rats, circa 9 wks old, female | TBBPA | N | Y (indirect measurement) | The study investigates the effect of TBBPA on Sult1e1 mRNA expression in uterus: no effect identified. Sult1e1 gene expression is down-regulated in liver | ↑ of estrogen stimulated genes in proximal (near the cervix) and distal section (near the ovaries) of uterus (i.e., Thra, esr1, Ppara, Igf1, Cyp1b1, Ugt1a1), Ccnd2 in distal uterus Changes observed for esr2, ttr in proximal uterus, Thrb in distal uterus, glucocorticoid receptor (GR) in proximal uterus ↓ Cyp11a1 in uterus, HSD17B2 in distal uterus 250 mg/kg bw per day after 5 days of exposure | Sanders et al., 2016
Triclosan (Table 3)
In vitro
-
James et al., 2010. Investigated the effect of Triclosan on oestradiol and estrone sulfation in sheep placenta. Triclosan is a substrate of SULT1E1 with Km in the range of 1.14 uM (compared to the 0.27 uM of oestradiol). Triclosan inhibit both oestradiol and estrone sulfation with competitive/uncompetitive type of inhibition
In vivo
-
Jung et al., 2012. Investigate the potential estrogenic activity of Triclosan in the uterus of immature rats and rat pituitary GH3 cells. The study author reported an increase uterine weight together with increase expression of Calbidin-d9k and complement C3 that are reversed by steroid antagonists.
- Louis et al., 2013 investigate the effect of Triclosan on the Uterotrophic response to EE. The evidence of an estrogenic activity was reported only when rats are treated with Triclosan and EE.
Table 3. Empirical evidence table assembled for KER1, Triclosan
Species, life-stage, sex tested | Stressor(s) | Upstream Effect: SULT1E1 inhibition (Y/N) | Downstream Effect: increased E2 availability in uterus (Y/N) | Effect on SULT1E1 inhibition (descriptive) | Effect on increased E2 availability in uterus (descriptive) | Citation
In vitro
Sheep placental cytosol, 126-130 days gestation | Triclosan (TCS) | Y | Not investigated | TCS induced marked inhibition of oestradiol and estrone sulfonation. TCS is also sulfonated by SULT1E1 in placenta cytosol Kic 0.09 nM, Kiu 5.2nM after 15 minutes exposure in vitro | - | James et al., 2010
In vivo
Sprague-Dawley rats, immature | Triclosan | Not investigated | Y (indirect measurement) | - | The antimicrobial agent Triclosan was found to up-regulate the expression of uterine CaBP-9k. Triclosan was found to up-regulate the expression of mRNA C3 in uterus. 37.5 mg/kg bw per day after 3 days of exposure Increased uterus weight/bw ratio in TCS rats treated compared to vehicle. 7.5 mg/kg bw per day after 3 days of exposure | Jung et al., 2012
Female, Wistar rats, PND19 | Triclosan | Not investigated | N (indirect measurement) | - | No effect in a uterotrophic assay. The increase uterine weight/bw ratio was observed only in co-treatment with ethylinoestradiol | Stoker et al., 2010
Female, Wistar rats, PND22 | Triclosan | Not investigated | Y (indirect measurement) | - | Female pubertal assay: increase blotted and wet uterine absolute and relative weights at PND 42 at 150 mkd . This picture could be indicative of an estrogenic condition at uterine level, but it is not informative on the MoA. 150 mg/kg bw per day after 21 days of exposure | Stoker et al., 2010
Female, Wistar rats, PND18 | Triclosan | Not investigated | N (indirect measurement) | - | No effect in a uterotrophic assay. Doses 0, 0.8, 2.4, 8.0 mg/kg bw per day | Montagnini et al., 2018
Female, Wistar rats, PND21 | Triclosan | Not investigated | N (indirect measurement) | - | No effect in a uterotrophic assay. Doses 0, 1, 10, 50 mg/kg bw per day | Rodriguez-Sanchez 2010
Dose and temporal concordance
In accordance with the OECD handbook for the AOP developers this section should include the extent of the evidence that KE upstream is generally impacted at doses (or stressor severities) equal to or less than those at which KE downstream is impacted.
The dose and temporal concordance tables for stressors TBBPA and Triclosan, were included in Annex A.3 of the Scientific Opinion.
In the case of the current KER the evidence is poor and many inconsistencies were identified. In the following lines general (not applicable to specific stressors) uncertainties and inconsistencies were reported.
Evidence of Perturbation by Stressor
Overview for Molecular Initiating Event
The PAPS binding region and substrate binding region are two essential components of SULT enzymes: occupation of one or both of these regions may cause inhibition of SULT activity.
Different types of inhibition of SULT activity, competitive, non-competitive and mixed-type inhibition, have been reported for different inhibitors in the different tissues (Wang and James, 2006).
- Competitive inhibition
If inhibitors occupy one or both of the binding sites of the cofactor or the substrate of the SULT, the inhibition type will be competitive.
- Non-competitive Inhibition
If the inhibitor does not occupy the binding region of the substrate, the inhibition is likely to be non-competitive.
- Mixed type Inhibition
There are two types of mixed-type inhibition, competitive- non-competitive inhibition and non-competitive-uncompetitive inhibition.
Stressors
Various xenobiotics including dietary and environmental chemicals, some therapeutic drugs, PAPS analogues, derivatives of substrate, some library compounds, were shown to inhibit one or more SULTs. Some inhibitors were isoform selective, while others inhibited all forms of SULT.
Endogenous chemicals
- E2. Substrate inhibition of humSULT1E1 by E2 was observed with inhibition constants of 1.11 ± 0.04 µM (UniProt: Hempel et al., 2000). In other studies, maximal E2 sulfation was observed at concentration of 20 nM and substrate inhibition with higher E2 concentrations (Falany et al.,1995) whereas Kester et al., 2002 reported that IC50 of E2 is in the range between 3.8 – 7.1 nM with relative potency of 1. It has been thought that the binding of E2 to the allosteric site of SULT1E1 is responsible for this phenomenon.
- Redox status. SULT1E1 is a cytosolic protein, and it is well-known that the cytoplasm is a highly reducing environment (containing millimolar levels of GSH) in which protein cysteine residues are maintained primarily in their thiol (-SH) state. Redox modification of Cys residues of an enzyme provides a mechanism for regulating enzyme ac DHEA tivity. Maiti and co-workers demonstrated that human liver cytosolic SULT1E1 is sensitive to glutathione (GSSG) treatment in a time and concentration-dependent manner. The inactivation was due to the ability of GSSG to modify the Cys active site of the enzyme (Maiti et al., 2007).
Environmental chemicals
- (Hydroxylated) Polychlorinated Biphenyls (PCB and OH-PCBs): PCBs and OH-PCBs have been shown to inhibit human SULT1E1 with IC50 values as low as 0.1 nM (Kester et al., 2000). The crystal structure of human SULT1E1 with the OH-PCB bound gives physical evidence that certain OH-PCBs can mimic binding of estrogenic compounds in biological systems (Shevtsov et al., 2003).
- Polyhalogenated aromatic hydrocarbons (PHAHs) such as polychlorinated dibenzo-p-dioxins and dibenzofurans, polybrominated diphenylethers, and bisphenol A derivatives are persistent environmental pollutants that induce a broad spectrum of effects in humans. Kester et al., 2002 investigated the possible inhibition of human SULT1E1 by hydroxylated PHAH metabolites. The inhibition of SULT1E1 was found by various PHAH-OHs, in particular by compounds with two adjacent halogen substituents around the hydroxyl group (Kester et al.,2002). Tetrabromobisphenol-A (TBBPA) is one of the compounds tested by Kester and is a well-known brominated flame retardant used to improve the fire safety of consumer products. TBBPA is metabolised to sulphate and glucuronide conjugates and therefore is able to compete with the same enzyme systems involved in the estrogen metabolism. The IC50 is 12-33 nM and relative potency vs. E2 0.30 (Kester et al., 2002).
- N-ethyl-N-nitrosourea (ENU) is a carcinogen used in experimental animal models for tumorigenesis/carcinogenesis mainly to induce different types of gynaecological cancer. A recent study demonstrates that ENU induced a reduction of rSULT1E1 in liver tissues of female albino Wistar rats with a consequent increase of serum and liver oestradiol (Nazmeen and Maiti, 2018).
Consumer products
- Triclosan. Triclosan is a broad-spectrum antibacterial agent used in many household products. Triclosan has been demonstrated to be a very potent inhibitor of both oestradiol and estrone sulfation suggesting competitive binding of Triclosan for oestradiol sites on the sulfotransferase enzyme Competitive inhibitory constant Kic 0.09 nM, uncompetitive Kiu 5.2nM (James et al., 2010).
Drugs
- Cyclizin eantistaminic) (Konings et al., 2018)

Uncertainties and inconsistencies:
- There are no studies investigating in the same experiment the KEupstream and KEdownstream.
- Some empirical evidence is showing changes in KEupstream that did not elicit alterations in KEdownstream.
- Some experiment test only one dose, so the dose-temporal concordance could not be extrapolated and their use in support to the empirical evidence is limited.
- It is well-known that there is large variability in the uterotrophic assay (Browne et al., 2015), this can be explained by the differences in the experimental design
- There are other factors that in target tissue i.e., uterus can contribute to the intra cellular metabolism of E2 e.g., STS, HSD17B (Konings et al.,2018). However, there are gaps in the biological understanding of the contribution of each of these factors.
- There are two other sulfotransferases in the SULT1 class that catalyse the sulfonation of estrogens: SULT1A1 and SULT1A3 (both EC 2.8.2.1 and phenol sulfotransferase enzymes). These enzymes have much lower affinities for estrogens, with maximal activity at about Km = 25 uM. However, their possible interaction in the current KER has not been investigated in the experiments.
- The internal quality of the primary research study used to substantiate the empirical evidence has not been evaluated in a systematic way (e.g., using tools to evaluate the risk of bias).
- Uncertainties and inconsistencies should be further explored.

Known modulating factors:
It is acknowledged that mutation of one or more amino acid(s) may affect the biological properties of the protein and therefore can affect the KER. It is also noted that the expression of SULT1E1 was significantly downregulated (p = 0.0392) in endometrial cancer tissue from premenopausal women, with significantly lower levels seen in cancer and adjacent control tissue from postmenopausal women as compared to premenopausal women (Sinhrein et al., 2017).
However, further investigation on the impact of these modulation factors on quantitative aspects of the response-response function that describe the relationships between KEs should be performed.

Response-response relationship:
There are only a limited number of studies where both SULT1E1 and increase E2 bioavailability in uterus have been measured in vivo, and there is not enough data available to make any definitive quantitative correlations. Overall, given that this is an MIE to KE relationship there is only one response to evaluate in the relationship: increase E2 bioavailability in uterus as a result of the SULT1E1 inhibition.

Time scale:
Measurable response in the KERs is not a discrete assessment of SULT1E1 inhibition. Indeed, a number of factors could contribute to increase the E2 bioavailability in uterus.

References:
Borghoff SJ, Wikoff D, Harvey S and Haws L, 2016. Dose- and time-dependent changes in tissue levels of tetrabromobisphenol A (TBBPA) and its sulfate and glucuronide conjugates following repeated administration to female Wistar Han Rats. Toxicol Rep, 3:190-201. doi: 10.1016/j.toxrep.2016.01.007
Brooks SC, Rozhin J, Pack BA, Horn L, Godefroi VC, Locke ER, Zemlicka J and Singh DV, 1978. Role of sulfate conjugation in estrogen metabolism and activity. J Toxicol Environ Health, 4:283-300. doi: 10.1080/15287397809529662
Browne P, Judson RS, Casey WM, Kleinstreuer NC and Thomas RS, 2015. Screening Chemicals for Estrogen Receptor Bioactivity Using a Computational Model. Environmental Science & Technology, 49:8804-8814. doi: 10.1021/acs.est.5b02641
Chetrite GS, Cortes-Prieto J, Philippe JC, Wright F and Pasqualini JR, 2000. Comparison of estrogen concentrations, estrone sulfatase and aromatase activities in normal, and in cancerous, human breast tissues. J Steroid Biochem Mol Biol, 72:23-27. doi: 10.1016/s0960-0760(00)00040-6
Dao TL, Hayes C and Libby PR, 1974. Steroid Sulfatase Activities in Human Breast Tumors. Proceedings of the Society for Experimental Biology and Medicine, 146:381-384. doi: 10.3181/00379727-146-38109
ECB, 2006 European Union Risk Assessment Report. 2,2’,6,6’-tetrabromo-4,4’-isopropylidenediphenol, (tetrabromobisphenol-A or TBBP-A). Part II – human health. Luxembourg: Office for Official Publications of the European Communities, European Commission – Joint Research Centre Institute for Health and Consumer Protection.
ECHA, 2006. 2,2’,6,6’-TETRABROMO-4,4’-ISOPROPYLIDENEDIPHENOL (TETRABROMOBISPHENOL-A or TBBP-A) Part II – human health United Kingdom, European Chemicals Agency.
Falany CN, Krasnykh V and Falany JL, 1995. Bacterial expression and characterization of a cDNA for human liver estrogen sulfotransferase. The Journal of Steroid Biochemistry and Molecular Biology, 52:529-539. doi: https://doi.org/10.1016/0960-0760(95)00015-R
Falany JL, Azziz R and Falany CN, 1998. Identification and characterization of cytosolic sulfotransferases in normal human endometrium. Chem Biol Interact, 109:329-339. doi: 10.1016/s0009-2797(97)00143-9
Gosavi RA, Knudsen GA, Birnbaum LS and Pedersen LC, 2013. Mimicking of estradiol binding by flame retardants and their metabolites: a crystallographic analysis. Environ Health Perspect, 121:1194-1199. doi: 10.1289/ehp.1306902
Hamers T, Kamstra JH, Sonneveld E, Murk AJ, Kester MH, Andersson PL, Legler J and Brouwer A, 2006. In vitro profiling of the endocrine-disrupting potency of brominated flame retardants. Toxicol Sci, 92:157-173. doi: 10.1093/toxsci/kfj187
Hempel N, Barnett AC, Bolton-Grob RM, Liyou NE and McManus ME, 2000. Site-directed mutagenesis of the substrate-binding cleft of human estrogen sulfotransferase. Biochem Biophys Res Commun, 276:224-230. doi: 10.1006/bbrc.2000.3473
James MO, Li W, Summerlot DP, Rowland-Faux L and Wood CE, 2010. Triclosan is a potent inhibitor of estradiol and estrone sulfonation in sheep placenta. Environ Int, 36:942-949. doi: 10.1016/j.envint.2009.02.004
Jung EM, An BS, Choi KC and Jeung EB, 2012. Potential estrogenic activity of Triclosan in the uterus of immature rats and rat pituitary GH3 cells. Toxicol Lett, 208:142-148. doi: 10.1016/j.toxlet.2011.10.017
Kester MH, Bulduk S, Tibboel D, Meinl W, Glatt H, Falany CN, Coughtrie MW, Bergman A, Safe SH, Kuiper GG, Schuur AG, Brouwer A and Visser TJ, 2000. Potent inhibition of estrogen sulfotransferase by hydroxylated PCB metabolites: a novel pathway explaining the estrogenic activity of PCBs. Endocrinology, 141:1897-1900. doi: 10.1210/endo.141.5.7530
Kester MH, Bulduk S, van Toor H, Tibboel D, Meinl W, Glatt H, Falany CN, Coughtrie MW, Schuur AG, Brouwer A and Visser TJ, 2002. Potent inhibition of estrogen sulfotransferase by hydroxylated metabolites of polyhalogenated aromatic hydrocarbons reveals alternative mechanism for estrogenic activity of endocrine disrupters. J Clin Endocrinol Metab, 87:1142-1150. doi: 10.1210/jcem.87.3.8311
Konings G, Brentjens L, Delvoux B, Linnanen T, Cornel K, Koskimies P, Bongers M, Kruitwagen R, Xanthoulea S and Romano A, 2018. Intracrine Regulation of Estrogen and Other Sex Steroid Levels in Endometrium and Non-gynecological Tissues; Pathology, Physiology, and Drug Discovery. Frontiers in pharmacology, 9:940. Doi:10.3389/fphar.2018.00940. Available online: http://europepmc.org/abstract/MED/30283331
Li G, Zhang J, Jin K, He K, Zheng Y, Xu X, Wang H, Wang H, Li Z, Yu X, Teng X, Cao J and Teng L, 2013. Estrogen receptor-α36 is involved in development of acquired tamoxifen resistance via regulating the growth status switch in breast cancer cells. Mol Oncol, 7:611-624. doi: 10.1016/j.molonc.2013.02.001
Louis GW, Hallinger DR and Stoker TE, 2013. The effect of Triclosan on the uterotrophic response to extended doses of ethinyl estradiol in the weanling rat. Reprod Toxicol, 36:71-77. doi: 10.1016/j.reprotox.2012.12.001
Maiti S, Zhang J and Chen G, 2007. Redox regulation of human estrogen sulfotransferase (hSULT1E1). Biochem Pharmacol, 73:1474-1481. doi: 10.1016/j.bcp.2006.12.026
Montagnini BG, Pernoncine KV, Borges LI, Costa NO, Moreira EG, Anselmo-Franci JA, Kiss ACI and Gerardin DCC, 2018. Investigation of the potential effects of Triclosan as an endocrine disruptor in female rats: Uterotrophic assay and two-generation study. Toxicology, 410:152-165. doi: 10.1016/j.tox.2018.10.005
Nazmeen A and Maiti S, 2018. Oxidant stress induction and signalling in xenografted (human breast cancer-tissues) plus estradiol treated or N-ethyl-N-nitrosourea treated female rats via altered estrogen sulfotransferase (rSULT1E1) expressions and SOD1/catalase regulations. Mol Biol Rep, 45:2571-2584. doi: 10.1007/s11033-018-4425-z
Pasqualini JR and Chetrite GS, 1999. Estrone sulfatase versus estrone sulfotransferase in human breast cancer: potential clinical applications. J Steroid Biochem Mol Biol, 69:287-292. doi: 10.1016/s0960-0760(99)00082-5
Pasqualini JR, Gelly C and Lecerf F, 1986. Biological effects and morphological responses to estriol, estriol-3-sulfate, estriol-17-sulfate and tamoxifen in a tamoxifen-resistant cell line (R-27) derived from MCF-7 human breast cancer cells. European Journal of Cancer and Clinical Oncology, 22:1495-1501. doi: 10.1016/0277-5379(86)90086-6
Qian YM, Sun XJ, Tong MH, Li XP, Richa J and Song W-C, 2001. Targeted Disruption of the Mouse Estrogen Sulfotransferase Gene Reveals a Role of Estrogen Metabolism in Intracrine and Paracrine Estrogen Regulation. Endocrinology, 142:5342-5350. doi: 10.1210/endo.142.12.8540
Reinen J and Vermeulen NP, 2015. Biotransformation of endocrine disrupting compounds by selected phase I and phase II enzymes--formation of estrogenic and chemically reactive metabolites by cytochromes P450 and sulfotransferases. Curr Med Chem, 22:500-527. doi: 10.2174/0929867321666140916123022
Rodríguez PE and Sanchez MS, 2010. Maternal exposure to Triclosan impairs thyroid homeostasis and female pubertal development in Wistar rat offspring. J Toxicol Environ Health A, 73:1678-1688. doi: 10.1080/15287394.2010.516241
Sanders JM, Coulter SJ, Knudsen GA, Dunnick JK, Kissling GE and Birnbaum LS, 2016. Disruption of estrogen homeostasis as a mechanism for uterine toxicity in Wistar Han rats treated with tetrabromobisphenol A. Toxicology and Applied Pharmacology, 298:31-39. doi: https://doi.org/10.1016/j.taap.2016.03.007
Shevtsov S, Petrotchenko EV, Pedersen LC and Negishi M, 2003. Crystallographic analysis of a hydroxylated polychlorinated biphenyl (OH-PCB) bound to the catalytic estrogen binding site of human estrogen sulfotransferase. Environ Health Perspect, 111:884-888. doi: 10.1289/ehp.6056
Stoker TE, Gibson EK and Zorrilla LM, 2010. Triclosan exposure modulates estrogen-dependent responses in the female wistar rat. Toxicol Sci, 117:45-53. doi: 10.1093/toxsci/kfq180
Tong MH, Jiang H, Liu P, Lawson JA, Brass LF and Song WC, 2005. Spontaneous fetal loss caused by placental thrombosis in estrogen sulfotransferase-deficient mice. Nat Med, 11:153-159. doi: 10.1038/nm1184
Wang LQ and James MO, 2006. Inhibition of sulfotransferases by xenobiotics. Curr Drug Metab, 7:83-104. doi: 10.2174/138920006774832596